CBX2: pathway-derived functional interactions
Reactome functional interaction network. Organism: Homo sapiens.

CBX2 acts on [catalysis, shared input] SUMO1, UBE2I.
CBX2 acts on [catalysis] CASP8AP2, CETN2, CTBP1, DNMT3A, HNRNPK, SUMO2, SUMO3.
CBX2 inhibits (-) and is acted on by [activation, inhibition] KDM6B.
CBX2 is acted on by [catalysis] MAPK11, MAPK14, MAPKAPK3.
CBX2 is functionally linked, without direction, to [same complex, shared input] H3-3A, H3C1, H3C15, H4C1.
CBX2 is functionally linked, without direction, to [same complex] BMI1, CBX4, CBX8, PCGF2, PHC1, PHC2, PHC3, RING1, RNF2, SCMH1.